Regulon: UxuR regulon
Species: Psychromonas ingrahamii 37
Database: RegPrecise 3
Biological process: Glucuronate utilization
Effector: Glucuronate
Regulator family: GntR/Others
Regulator locus tag: Ping_0138
Regulog: UxuR - Psychromonadaceae/Aeromonadales
Regulator type: Transcription factor
Regulation mode: repressor
Size: 12 genes in 4 operons
Method: comparative genomics reconstruction; positions are relative to the first gene's start codon

Regulated operons:
Operon uxuP-uxuA
  Sites: TTTTCGGTTAACCAATTT at -256 (score 5.3); CAGTTGGTCGACCAATCA at -145 (score 4.4); ATATAGGTCAACCAATTT at -111 (score 5.4)
  uxuP (Ping_0135): predicted glucuronate TRAP transporter, periplasmic subunit
  uxuA (Ping_0136): Mannonate dehydratase (EC 4.2.1.8)
Operon uxuQ-uxuM-uxuB-uxaC-kdgK-eda-Ping_0128-ygjV
  Sites: AAATTGGTTGACCTATAT at -191 (score 5.4); TGATTGGTCGACCAACTG at -157 (score 4.3); AAATTGGTTAACCGAAAA at -46 (score 5.1)
  uxuQ (Ping_0134): predicted glucuronate TRAP transporter, small subunit
  uxuM (Ping_0133): predicted glucuronate TRAP transporter, large subunit
  uxuB (Ping_0132): D-mannonate oxidoreductase (EC 1.1.1.57)
  uxaC (Ping_0131): Uronate isomerase (EC 5.3.1.12)
  kdgK (Ping_0130): 2-dehydro-3-deoxygluconate kinase (EC 2.7.1.45)
  eda (Ping_0129): 2-dehydro-3-deoxyphosphogluconate aldolase (EC 4.1.2.14)
  Ping_0128: hypothetical protein
  ygjV (Ping_0127): Conserved hypothetical protein
Operon uxuR
  Site: TTATTGGTTGACCAAAGT at -42 (score 5.1)
  uxuR (Ping_0138): D-glucuronate repressor, GntR family
Operon bglX
  Sites: TAATTGGTTGACCTAATG at -199 (score 5); TAATTGGTTAACCAAATG at -75 (score 5.7)
  bglX (Ping_0139): Periplasmic beta-glucosidase precursor
